Pathway figure: Schematic depicting possible mechanisms of KD pathogenesis
Paper: Aetiological Significance of Infectious Stimuli in Kawasaki Disease. Akihiro Nakamura, et al. Front Pediatr. 2019;7:244. PMC6611380, Figure 2

Caption: Schematic depicting possible mechanisms of KD pathogenesis. Various infectious agents produce superantigens (SAgs) and pathogen/microbe-associated molecular patterns (PAMPs/MAMPs). SAgs non-specifically activate T cells, probably including potentially autoreactive T cells. PAMPs/MAMPs also stimulate immune cells [e.g., macrophages (Mϕ), dendritic cells (DCs), monocytes (MCs)] and endothelial cells (ECs) through cellular pattern recognition receptors (PRRs) (e.g., TLRs, NOD1, Dectin-1/-2). This stimulation up-regulates production of pro-inflammatory cytokines/chemokines and reactive oxygen/nitrogen species (ROS/NOS), leading to a systemic inflammatory reaction. On the other hand, PAMPs/MAMPs also activate the complement lectin pathway through soluble PRRs (e.g., ficolin-1, mannose binding lectin-2). Activated complement pathways can elicit inflammatory vascular damage through recruitment of innate inflammatory cells and direct injury to ECs. The extent of the inflammatory reaction is influenced by the genetic backgrounds of the individuals, resulting in a limited number of children developing KD in response to infectious stimuli.
